# 6-Amino-2-oxohexanoate
KEGG compound C03239
Also called: 2-Oxo-6-aminocaproate

Properties
* Formula: C6H11NO3
* Exact mass: 145.0739
* Mol weight: 145.16

Reactions
* L-Lysine + Oxygen + H2O <=> 6-Amino-2-oxohexanoate + Ammonia + Hydrogen peroxide (R00447, EC 1.4.3.14)
* D-Lysine + 2-Oxo acid <=> 6-Amino-2-oxohexanoate + D-Amino acid (R02851, EC 2.6.1.21)
* 6-Acetamido-2-oxohexanoate + H2O <=> Acetate + 6-Amino-2-oxohexanoate (R04174, EC 3.5.1.17)
* 6-Amino-2-oxohexanoate <=> Delta1-Piperideine-2-carboxylate + H2O (R04175)
* D-Lysine <=> 6-Amino-2-oxohexanoate (R13034)

Pathways
* Lysine degradation (map00310)
* D-Amino acid metabolism (map00470)
* Tropane, piperidine and pyridine alkaloid biosynthesis (map00960)
* Metabolic pathways (map01100)
* Microbial metabolism in diverse environments (map01120)

Modules
* Lysine degradation, bacteria, L-lysine => D-lysine => succinate (M00960)

Cross-references
* PubChem: 6109
* PDB-CCD: 7C3[PDBj]
* NIKKAJI: J39.064J
